Organism: Homo sapiens
Assembly: Heterotetramer

Components:
- IGLC7 (Immunoglobulin lambda constant 7, UniProt A0M8Q6), 2 copies
- IGHE (Immunoglobulin heavy constant epsilon, UniProt P01854), 2 copies

Reactome: R-HSA-1591211
Evidence: biological system reconstruction evidence based on inference from background scientific knowledge used in manual assertion (ECO:0005547)
References: PMID 20176268

Complex: IgE - Ig lambda 7 immunoglobulin complex, constant regions
Complex Portal accession: CPX-6974
Also called: IgA antibody complex

Membrane-bound or secreted glycoprotein produced by B lymphocytes. In the recognition phase of humoral immunity, the membrane-bound immunoglobulins serve as receptors which, upon binding of a specific antigen, trigger the clonal expansion and differentiation of B lymphocytes into immunoglobulin-secreting plasma cells. Secreted immunoglobulins (also known as antibodies) mediate the effector phase of humoral immunity, which results in the elimination of bound antigens. IgE is associated with hypersensitivity, allergies and a response to parasitic worms. Binds with extremely high affinity to FcERI/MS4A2 (Q01362) which is expressed on mast cells, basophils, Langerhans cells and eosinophils, up-regulating the FceR on these cells.

Properties: Immunoglobulins consist of two heavy (H) and two light (L) chain subunits. All subunits both contain extracellular constant and variable domains; the variable domains are omitted from this entry as they are unique to each B cell. The antigen binding site is formed by three regions of sequence variability (the complementarity determining regions, or CDRs) of one heavy chain pairing with the three CDRs of its associated light chain. The variable domains are assembled by a process called V-(D)-J rearrangement and can then be subjected to somatic hypermutations which, after exposure to antigen and selection, allow affinity maturation for a particular antigen. Thus, each immunoglobulin has two antigen binding sites with remarkable affinity for a specific antigen.

Gene Ontology: plasma membrane (GO:0005886); adaptive immune response (GO:0002250); antigen binding (GO:0003823); immunoglobulin receptor binding (GO:0034987); B cell receptor signaling pathway (GO:0050853); extracellular space (GO:0005615); IgE immunoglobulin complex (GO:0071742)